Pathway: RNA polymerase
KEGG reference pathway map03020
Class: Genetic Information Processing > Transcription

## Orthologs on the map
- DNA-directed RNA polymerase subunit 13 (rpo13, K00960) [EC 2.7.7.6]
- DNA-directed RNA polymerase I subunit RPA1 (RPA1, POLR1A, K02999) [EC 2.7.7.6]: human POLR1A; budding yeast RPA190
- DNA-directed RNA polymerase I subunit RPA12 (RPA12, POLR1H, K03000): human POLR1H; budding yeast RPA12
- DNA-directed RNA polymerase I subunit RPA14 (RPA14, K03001): budding yeast RPA14
- DNA-directed RNA polymerase I subunit RPA2 (RPA2, POLR1B, K03002) [EC 2.7.7.6]: human POLR1B; budding yeast RPA135
- DNA-directed RNA polymerase I subunit RPA34 (RPA34, K03003): budding yeast RPA34
- DNA-directed RNA polymerase I subunit RPA43 (RPA43, POLR1F, K03004): human POLR1F; budding yeast RPA43
- DNA-directed RNA polymerase I subunit RPA49 (RPA49, POLR1E, K03005): human POLR1E; budding yeast RPA49
- DNA-directed RNA polymerase II subunit RPB1 (RPB1, POLR2A, K03006) [EC 2.7.7.6]: human POLR2A; budding yeast RPO21
- DNA-directed RNA polymerases I, II, and III subunit RPABC5 (RPABC5, RPB10, K03007): human POLR2L; budding yeast RPB10
- DNA-directed RNA polymerase II subunit RPB11 (RPB11, POLR2J, K03008): human POLR2J2, POLR2J, POLR2J3; budding yeast RPB11
- DNA-directed RNA polymerases I, II, and III subunit RPABC4 (RPABC4, RPB12, K03009): human POLR2K; budding yeast RPC10
- DNA-directed RNA polymerase II subunit RPB2 (RPB2, POLR2B, K03010) [EC 2.7.7.6]: human POLR2B; budding yeast RPB2
- DNA-directed RNA polymerase II subunit RPB3 (RPB3, POLR2C, K03011): human POLR2C; budding yeast RPB3
- DNA-directed RNA polymerase II subunit RPB4 (RPB4, POLR2D, K03012): human POLR2D; budding yeast RPB4
- DNA-directed RNA polymerases I, II, and III subunit RPABC1 (RPABC1, RPB5, K03013): human POLR2E; budding yeast RPB5
- DNA-directed RNA polymerases I, II, and III subunit RPABC2 (RPABC2, RPB6, K03014): human POLR2F; budding yeast RPO26
- DNA-directed RNA polymerase II subunit RPB7 (RPB7, POLR2G, K03015): human POLR2G; budding yeast RPB7
- DNA-directed RNA polymerases I, II, and III subunit RPABC3 (RPABC3, RPB8, K03016): human POLR2H; budding yeast RPB8
- DNA-directed RNA polymerase II subunit RPB9 (RPB9, POLR2I, K03017): human POLR2I; budding yeast RPB9
- DNA-directed RNA polymerase III subunit RPC1 (RPC1, POLR3A, K03018) [EC 2.7.7.6]: human POLR3A; budding yeast RPO31
- DNA-directed RNA polymerase III subunit RPC11 (RPC11, POLR3K, K03019): human POLR3K; budding yeast RPC11
- DNA-directed RNA polymerases I and III subunit RPAC2 (RPAC2, RPC19, K03020): human POLR1D; budding yeast RPC19
- DNA-directed RNA polymerase III subunit RPC2 (RPC2, POLR3B, K03021) [EC 2.7.7.6]: human POLR3B; budding yeast RET1
- DNA-directed RNA polymerase III subunit RPC8 (RPC8, POLR3H, K03022): human POLR3H; budding yeast RPC25
- DNA-directed RNA polymerase III subunit RPC3 (RPC3, POLR3C, K03023): human 101060460, POLR3C; budding yeast RPC82
- DNA-directed RNA polymerase III subunit RPC7 (RPC7, POLR3G, K03024): human 101060555, POLR3G, POLR3GL; budding yeast RPC31
- DNA-directed RNA polymerase III subunit RPC6 (RPC6, POLR3F, K03025): human POLR3F; budding yeast RPC34
- DNA-directed RNA polymerase III subunit RPC4 (RPC4, POLR3D, K03026): human POLR3D; budding yeast RPC53
- DNA-directed RNA polymerases I and III subunit RPAC1 (RPAC1, RPC40, K03027): human POLR1C; budding yeast RPC40
- DNA-directed RNA polymerase subunit alpha (rpoA, K03040) [EC 2.7.7.6]: E. coli rpoA
- DNA-directed RNA polymerase subunit A' (rpoA1, K03041) [EC 2.7.7.6]
- DNA-directed RNA polymerase subunit A" (rpoA2, K03042) [EC 2.7.7.6]
- DNA-directed RNA polymerase subunit beta (rpoB, K03043) [EC 2.7.7.6]: E. coli rpoB
- DNA-directed RNA polymerase subunit B' (rpoB1, K03044) [EC 2.7.7.6]
- DNA-directed RNA polymerase subunit B" (rpoB2, K03045) [EC 2.7.7.6]
- DNA-directed RNA polymerase subunit beta' (rpoC, K03046) [EC 2.7.7.6]: E. coli rpoC
- DNA-directed RNA polymerase subunit D (rpoD, K03047) [EC 2.7.7.6]
- DNA-directed RNA polymerase subunit delta (rpoE, K03048)
- DNA-directed RNA polymerase subunit E' (rpoE1, K03049) [EC 2.7.7.6]
- DNA-directed RNA polymerase subunit F (rpoF, K03051) [EC 2.7.7.6]
- DNA-directed RNA polymerase subunit G (rpoG, K03052) [EC 2.7.7.6]
- DNA-directed RNA polymerase subunit H (rpoH, K03053) [EC 2.7.7.6]
- DNA-directed RNA polymerase subunit K (rpoK, K03055) [EC 2.7.7.6]
- DNA-directed RNA polymerase subunit L (rpoL, K03056) [EC 2.7.7.6]
- DNA-directed RNA polymerase subunit N (rpoN, K03058) [EC 2.7.7.6]
- DNA-directed RNA polymerase subunit P (rpoP, K03059) [EC 2.7.7.6]
- DNA-directed RNA polymerase subunit omega (rpoZ, K03060) [EC 2.7.7.6]: E. coli rpoZ
- DNA-directed RNA polymerase subunit beta-beta' (rpoBC, K13797) [EC 2.7.7.6]
- DNA-directed RNA polymerase subunit B (rpoB, K13798) [EC 2.7.7.6]
- DNA-directed RNA polymerase III subunit RPC5 (RPC5, POLR3E, K14721): human 101060521, POLR3E; budding yeast RPC37
- DNA-directed RNA polymerase IV subunit 1 (NRPD1, K16250) [EC 2.7.7.6]
- DNA-directed RNA polymerase V subunit 1 (NRPE1, K16251) [EC 2.7.7.6]
- DNA-directed RNA polymerase IV and V subunit 2 (NRPD2, NRPE2, K16252) [EC 2.7.7.6]
- DNA-directed RNA polymerase IV and V subunit 7 (NRPD7, NRPE7, K16253)
- Poxviridae DNA-directed RNA polymerase 18 kDa subunit (RPO18, K21081) [EC 2.7.7.6]
- DNA-directed RNA polymerase II subunit GRINL1A (POLR2M, GRINL1A, K21987): human POLR2M
- Poxviridae DNA-directed RNA polymerase 147 kDa subunit (RPO147, K25273) [EC 2.7.7.6]
- Poxviridae DNA-directed RNA polymerase 133 kDa subunit (RPO132, K25274) [EC 2.7.7.6]
- Poxviridae DNA-directed RNA polymerase 30 kDa subunit (RPO30, K25275) [EC 2.7.7.6]
- Poxviridae DNA-directed RNA polymerase 35 kDa subunit (RPO35, K25276) [EC 2.7.7.6]
- Poxviridae DNA-directed RNA polymerase 22 kDa subunit (RPO22, K25277) [EC 2.7.7.6]
- Poxviridae DNA-directed RNA polymerase 7 kDa subunit (RPO7, K25278) [EC 2.7.7.6]
- Poxviridae DNA-directed RNA polymerase 19 kDa subunit (RPO19, K25279) [EC 2.7.7.6]
- DNA-directed RNA polymerase III subunit RPC9 (RPC9, CRCP, K25304): human CRCP; budding yeast RPC17
- DNA-directed RNA polymerase I subunit RPA34 (POLR1G, K25436): human POLR1G

## Cross-references
- GO: 0000428

## References
- Zhang G et al. Crystal structure of Thermus aquaticus core RNA polymerase at 3.3 A resolution. Cell 98:811-824 (1999) doi:10.1016/S0092-8674(00)81515-9
- Cramer P et al. Architecture of RNA polymerase II and implications for the transcription mechanism. Science 288:640-649 (2000) doi:10.1126/science.288.5466.640
- Hirata A and Murakami KS. Archaeal RNA polymerase. Curr Opin Struct Biol 19:724-31 (2009) doi:10.1016/j.sbi.2009.10.006
- Cramer P et al. Structure of eukaryotic RNA polymerases. Annu Rev Biophys 37:337-52 (2008) doi:10.1146/annurev.biophys.37.032807.130008
- Hillen HS et al. Structural Basis of Poxvirus Transcription: Transcribing and Capping Vaccinia Complexes. Cell 179:1525-1536.e12 (2019) doi:10.1016/j.cell.2019.11.023
- PubMed ids linked to this entry: 10499798, 10784442, 18573085, 19880312, 31835031
